Alstonine (cpd05924) in ModelSEED biochemistry

formula C21H20N2O3, charge 0, mass 349.0; SMILES COC(=O)C1=CO[C@@H](C)[C@@H]2Cn3ccc4c5ccccc5nc-4c3C[C@H]12; InChIKey WYTGDNHDOZPMIW-RCBQFDQVSA-N

Synonyms: (19alpha,20alpha)-16-(methoxycarbonyl)-19-methyl-3,4,5,6,16,17-hexadehydro-18-oxayohimban-4-ium

KEGG C09028; ChEBI 142530

Formed in:
- O2 + Tetrahydroalstonine + Sulfur-Acceptors + reduced [NADPH--hemoprotein reductase] <=> 2 H2O + H+ + Alstonine + Donor-H2 + oxidized [NADPH--hemoprotein reductase] (rxn54415)
- Sulfur-Acceptors + dihydroalstonine <=> 3 H+ + Alstonine + Donor-H2 (rxn54425)